Proposed actional mechanisms for T-2 toxin-induced inflammatory responses and cell pyroptosis in neuronal or glial cells
T-2 Toxin Neurotoxicity: Molecular Mechanisms and Emerging Chemoprotective Strategies. Chunyan Xu, et al. Antioxidants (Basel). 2026 Mar;15(3). PMC13023939, F4

Schematic diagram of the proposed actional mechanisms for T-2 toxin-induced inflammatory responses and cell pyroptosis in neuronal or glial cells. T-2 toxin exposure can induce inflammatory responses in glial cells or neurons by activating the MAPK, AKNA, PKA/CREB, GSDMD, HMGB1, NF-κB and NLRP3 pathways. → indicates promotion

Candidate Homo sapiens genes, from OCR of the figure and alias matching: BTG2, HMGB1, GSDMD, TLR4, NLRP3, TNF, MYD88, AKNA
